L-fucose degradation in Klebsiella variicola (strain 342) (Klebsiella pneumoniae)

Class: Carbohydrate degradation

Sub-pathway: L-lactaldehyde and glycerone phosphate from L-fucose
Step 1 of 3: L-fucose isomerase, gene fucI (KPK_0964), UniProt B5XUY5, EC 5.3.1.25
  L-fucose = L-fuculose [RHEA:17233]
  Cofactors: Mn(2+)
  Location: Cytoplasm
  Function: Converts the aldose L-fucose into the corresponding ketose L-fuculose.
  Evidence for the pathway: by sequence model
